monomethyl phthalate
Homo sapiens, Comparative Toxicogenomics Database, MeSH C517284

Monomethyl phthalate binds to protein:
- PPARA, PPARD, PPARG (PMID 23843199)

Monomethyl phthalate affects the expression of mRNA:
- NEAT1, TINCR (PMID 29385630)

Monomethyl phthalate results in increased expression of protein:
- CXCL8 (PMID 35584204)

Effects on cell and tissue processes:
- monomethyl phthalate results in increased positive regulation of intracellular estrogen receptor signaling pathway, in Mammary Glands, Human, Cell Line (PMID 25449125)
